Benzylsuccinate
KEGG compound C09816
Also called: (R)-2-Benzylsuccinate

## Properties
- Formula: C11H12O4
- Exact mass: 208.0736
- Mol weight: 208.21

## Reactions
- Benzylsuccinate + Succinyl-CoA <=> Benzylsuccinyl-CoA + Succinate (R05588, EC 2.8.3.15)
- Toluene + Fumarate <=> Benzylsuccinate (R05598, EC 4.1.99.11)

## Pathways
- Toluene degradation (map00623)
- Metabolic pathways (map01100)
- Microbial metabolism in diverse environments (map01120)
- Degradation of aromatic compounds (map01220)

## Modules
- Toluene degradation, anaerobic, toluene => benzoyl-CoA (M00418)

## Cross-references
- PubChem: 12004
- ChEBI: 16054 41241
- PDB-CCD: BZS[PDBj]
- NIKKAJI: J1.216.713J
